# Nucleotide Biosynthesis (part 1 of 2)
Organism: Homo sapiens
SIGNOR pathway: SIGNOR-NM

Causal relations, from stimulus to outcome:
- glycine (small molecule) [extracellular] up-regulates the quantity of N(1)-(5-phospho-beta-D-ribosyl)glycinamide(1-) (small molecule) as its precursor.
  Evidence (PMID 34283828; Homo sapiens): In humans, GART [phosphoribosylglycinamide formyltransferase (EC 2.1.2.2) / phosphoribosylglycinamide synthetase (EC 6.3.4.13) / phosphoribosylaminoimidazole synthetase (EC 6.3.3.1)] is a trifunctional protein which catalyzes the second, third, and fifth reactions of the ten step de novo purine synthesis (DNPS) pathway. The second step of DNPS is conversion of phosphoribosylamine (5-PRA) to glycineamide ribonucleotide (GAR).
- adenosine (small molecule) up-regulates the quantity of AMP (small molecule) as its precursor.
  Evidence (PMID 18957298; Homo sapiens): Adenosine is an endogenous inhibitor of excitatory synaptic transmission with potent anticonvulsant properties in the mammalian brain. Given adenosine's important role in modulating synaptic transmission, several mechanisms exist to regulate its extracellular availability. One of these is the intracellular enzyme adenosine kinase (ADK), which phosphorylates adenosine to AMP.
- adenosine (small molecule) up-regulates the quantity of ADP(3-) (small molecule) as its precursor.
  Evidence (PMID 33961946; Homo sapiens): Adenosine kinase (ADK) is the key regulator of adenosine and catalyzes the metabolism of adenosine to 5′-adenosine monophosphate. The enzyme exists in two isoforms: a long isoform (ADK-long, ADK-L) and a short isoform (ADK-short, ADK-S).
- hydrogencarbonate (small molecule) up-regulates the quantity of carbamoyl phosphate(2-) (small molecule) as its precursor.
  Evidence (PMID 28552578; Homo sapiens): CAD is a 243 kDa polypeptide formed by the fusion of four enzymatic domains that initiate the de novo biosynthesis of pyrimidine nucleotides . The first two domains, glutaminase (GLN) and carbamoyl phosphate synthetase (CPS-II), initiate the pathway, catalyzing the formation of carbamoyl phosphate (CP) from bicarbonate, glutamine, and two ATP molecules. Next, the labile CP is partially channeled to the C-terminal aspartate transcarbamoylase (ATC) domain where it reacts with aspartate to form carbamoyl aspartate. Then, carbamoyl aspartate is condensated to dihydroorotate, the cyclic precursor of the pyrimidine ring, by the dihydroorotase (DHO), a Zn metalloenzyme fused between CPS and ATC domains.
- L-aspartate(1-) (small molecule) up-regulates the quantity of N-carbamoyl-L-aspartate(2-) (small molecule) as its precursor.
  Evidence (PMID 28552578; Homo sapiens): CAD is a 243 kDa polypeptide formed by the fusion of four enzymatic domains that initiate the de novo biosynthesis of pyrimidine nucleotides . The first two domains, glutaminase (GLN) and carbamoyl phosphate synthetase (CPS-II), initiate the pathway, catalyzing the formation of carbamoyl phosphate (CP) from bicarbonate, glutamine, and two ATP molecules. Next, the labile CP is partially channeled to the C-terminal aspartate transcarbamoylase (ATC) domain where it reacts with aspartate to form carbamoyl aspartate. Then, carbamoyl aspartate is condensated to dihydroorotate, the cyclic precursor of the pyrimidine ring, by the dihydroorotase (DHO), a Zn metalloenzyme fused between CPS and ATC domains.
- L-aspartate(1-) (small molecule) up-regulates the quantity of SAICAR(4-) (small molecule) as its precursor.
  Evidence (PMID 33179964; Homo sapiens): The next two reactions (steps 6 and 7) involve carb oxylation of AIR to 4-carboxy-5-aminoimidazole ribonu cleotide (CAIR) and ligation of the carboxy group of CAIR with an amide group derived from Asp in an ATP dependent reaction forming 4-(N-succinylcarboxamide)- 5-aminoimidazole ribonucleotide (SAICAR). These reac tions are catalyzed by the bifunctional enzyme phosphoribosylaminoimidazole carboxylase/phosphori bosylaminoimidazole succinocarboxamide synthetase (PAICS).
- L-aspartate(1-) (small molecule) up-regulates the quantity of N(6)-(1,2-dicarboxylatoethyl)-AMP(4-) (small molecule) as its precursor.
  Evidence (PMID 10496970): Adenylosuccinate synthetase catalyzes the first committed step in the de novo biosynthesis of AMP, thermodynamically coupling the hydrolysis of GTP to the formation of adenylosuccinate from l-aspartate and IMP.
- L-aspartate(1-) (small molecule) up-regulates the quantity of AMP (small molecule) as its precursor.
  Evidence (PMID 29084849; Homo sapiens): Asparagine synthetase (ASNS) converts aspartate and glutamine to asparagine and glutamate in an ATP-dependent reaction. ASNS is present in most, if not all, mammalian organs, but varies widely in basal expression. Human ASNS activity is highly responsive to cellular stress, primarily by increased transcription from a single gene located on chromosome 7.
- coenzyme Q10 (small molecule) up-regulates the quantity of ubiquinol (small molecule) as its precursor.
  Evidence (PMID 30449682; Homo sapiens): OXPHOS directly drives the respiration-coupled mitochondrial enzyme dihydroorotate dehydrogenase (DHODH) that converts dihydroorotate (DHO) to orotate in the de novo pyrimidine synthesis pathway
- 10-formyltetrahydrofolate(2-) (small molecule) up-regulates the quantity of N(2)-formyl-N(1)-(5-phospho-beta-D-ribosyl)glycinamide(2-) (small molecule) as its precursor.
  Evidence (PMID 11381136; Homo sapiens): The third step is catalyzed by the enzyme glycinamide ribonucleotide transformylase (GAR Tfase). The two folate-requiring reactions, glycinamide ribonucleotide transformylase (GAR Tfase) and aminoimidazole ribonucleotide transformylase (AICAR Tfase), have attracted particular attention because some of the most successful anticancer drugs to date have been folate antimetabolites such as methotrexate (3). These two enzymes carry out similar chemistry in catalyzing the transfer of a formyl group from 10-formyltetrahydrofolate to the amino group of the substrates GAR and AICAR to form fGAR and fAICAR.
- 10-formyltetrahydrofolate(2-) (small molecule) up-regulates the quantity of 5-formamido-1-(5-phospho-D-ribosyl)imidazole-4-carboxamide(2-) (small molecule) as its precursor.
  Evidence (PMID 33179964; Homo sapiens): The last two steps in the pathway are catalyzed by the bifunctional AICAR transformylase/IMP cyclohydrolase (ATIC). The transformylase domain of the enzyme first catalyzes the conversion of AICAR to formylaminoimida zole-4-carboxamide ribonucleotide (FAICAR) using the N10-formyltetrahydrofolate. Then, the cyclohydrolase domain closes the purine ring to form IMP.
- 10-formyltetrahydrofolate(2-) (small molecule) up-regulates the quantity of (6S)-5,6,7,8-tetrahydrofolate(2-) (small molecule) as its precursor.
  Evidence (PMID 11381136; Homo sapiens): The third step is catalyzed by the enzyme glycinamide ribonucleotide transformylase (GAR Tfase). The two folate-requiring reactions, glycinamide ribonucleotide transformylase (GAR Tfase) and aminoimidazole ribonucleotide transformylase (AICAR Tfase), have attracted particular attention because some of the most successful anticancer drugs to date have been folate antimetabolites such as methotrexate (3). These two enzymes carry out similar chemistry in catalyzing the transfer of a formyl group from 10-formyltetrahydrofolate to the amino group of the substrates GAR and AICAR to form fGAR and fAICAR.
- 5-phospho-α-D-ribose 1-diphosphate (small molecule) up-regulates the quantity of 5-phospho-beta-D-ribosylaminium(1-) (small molecule) as its precursor.
  Evidence (PMID 9914248; Homo sapiens): Glutamine PRPP amidotransferase (GPATase) catalyzes the first step of de novo purine biosynthesis, the conversion of 5-phosphoribosyl-(~)l-pyrophosphate (PRPP) to 5-phosphoribosyl-([3)l-amine (PRA). The nitrogen source for the reaction is the amide group of glutamine.
- 5-phospho-α-D-ribose 1-diphosphate (small molecule) up-regulates the quantity of orotidine 5'-phosphate(3-) (small molecule) as its precursor.
  Evidence (PMID 2912371; Homo sapiens): Uridine 5'-phosphate (UMP) synthase contains two sequential catalytic activities for the synthesis of orotidine 5'-phosphate (OMP) from orotate (EC 2.4.2.10, orotate phosphoribosyltransferase) and the decarboxylation of OMP to form UMP (EC 4.1.1.23, OMP decarboxylase).
- L-glutamine zwitterion (small molecule) up-regulates the quantity of L-glutamate(1-) (small molecule) [extracellular] as its precursor.
  Evidence (PMID 8106516; Homo sapiens): Two Genes for de Novo Purine Nucleotide Synthesis on Human Chromosome 4 Are Closely Linked and Divergently Transcribed"
  Evidence (PMID 28552578; Homo sapiens): CAD is a 243 kDa polypeptide formed by the fusion of four enzymatic domains that initiate the de novo biosynthesis of pyrimidine nucleotides . The first two domains, glutaminase (GLN) and carbamoyl phosphate synthetase (CPS-II), initiate the pathway, catalyzing the formation of carbamoyl phosphate (CP) from bicarbonate, glutamine, and two ATP molecules. Next, the labile CP is partially channeled to the C-terminal aspartate transcarbamoylase (ATC) domain where it reacts with aspartate to form carbamoyl aspartate. Then, carbamoyl aspartate is condensated to dihydroorotate, the cyclic precursor of the pyrimidine ring, by the dihydroorotase (DHO), a Zn metalloenzyme fused between CPS and ATC domains.
  Evidence (PMID 6698284; Homo sapiens): The de novo synthesis of guanosine monophosphate (GMP) involves the oxidation of inosine monophosphate (IMP) to xanthosine monophosphate (XMP) followed by amination to GMP. This latter reaction is catalyzed by GMP synthetase. (XMP: I.-glutamine amidoligase (AMP) EC 6.3.5.2).
  Evidence (PMID 21310273; Homo sapiens): GFPT1 catalyzes the transfer of an amino group from glutamine onto fructose-6-phosphate, yielding glucosamine-6-phosphate (GlcN-6-P) and glutamate. This transamidase reaction has been identified as the first and rate-limiting step of the hexosamine biosynthesis pathway, which is the obligatory source of essential amino sugars for the synthesis of glycoproteins, glycolipids, and proteoglycans
  Evidence (PMID 22049910; Homo sapiens): Glutaminase (GLS1/2) catalyzes the conversion of L-glutamine to L-glutamate and ammonia.
  Evidence (PMID 29084849; Homo sapiens): Asparagine synthetase (ASNS) converts aspartate and glutamine to asparagine and glutamate in an ATP-dependent reaction. ASNS is present in most, if not all, mammalian organs, but varies widely in basal expression. Human ASNS activity is highly responsive to cellular stress, primarily by increased transcription from a single gene located on chromosome 7.
- L-glutamine zwitterion (small molecule) up-regulates the quantity of AMP (small molecule) as its precursor.
  Evidence (PMID 29084849; Homo sapiens): Asparagine synthetase (ASNS) converts aspartate and glutamine to asparagine and glutamate in an ATP-dependent reaction. ASNS is present in most, if not all, mammalian organs, but varies widely in basal expression. Human ASNS activity is highly responsive to cellular stress, primarily by increased transcription from a single gene located on chromosome 7.
- L-glutamine zwitterion (small molecule) up-regulates the quantity of carbamoyl phosphate(2-) (small molecule) as its precursor.
  Evidence (PMID 28552578; Homo sapiens): CAD is a 243 kDa polypeptide formed by the fusion of four enzymatic domains that initiate the de novo biosynthesis of pyrimidine nucleotides . The first two domains, glutaminase (GLN) and carbamoyl phosphate synthetase (CPS-II), initiate the pathway, catalyzing the formation of carbamoyl phosphate (CP) from bicarbonate, glutamine, and two ATP molecules. Next, the labile CP is partially channeled to the C-terminal aspartate transcarbamoylase (ATC) domain where it reacts with aspartate to form carbamoyl aspartate. Then, carbamoyl aspartate is condensated to dihydroorotate, the cyclic precursor of the pyrimidine ring, by the dihydroorotase (DHO), a Zn metalloenzyme fused between CPS and ATC domains.
  Evidence (PMID 15096496; Homo sapiens): CPSase catalyzes the synthesis of carbamoyl phosphate from glutamine, bicarbonate, and two ATP molecules
- L-glutamine zwitterion (small molecule) up-regulates the quantity of guanosine 5'-monophosphate (small molecule) as its precursor.
  Evidence (PMID 6698284; Homo sapiens): The de novo synthesis of guanosine monophosphate (GMP) involves the oxidation of inosine monophosphate (IMP) to xanthosine monophosphate (XMP) followed by amination to GMP. This latter reaction is catalyzed by GMP synthetase. (XMP: I.-glutamine amidoligase (AMP) EC 6.3.5.2).
- UMPS (Uridine 5'-monophosphate synthase) up-regulates the quantity of orotidine 5'-phosphate(3-) (small molecule) by chemical modification.
  Evidence (PMID 2912371; Homo sapiens): Uridine 5'-phosphate (UMP) synthase contains two sequential catalytic activities for the synthesis of orotidine 5'-phosphate (OMP) from orotate (EC 2.4.2.10, orotate phosphoribosyltransferase) and the decarboxylation of OMP to form UMP (EC 4.1.1.23, OMP decarboxylase).
- UMPS up-regulates the quantity of UMP (small molecule) by chemical modification.
  Evidence (PMID 2912371; Homo sapiens): Uridine 5'-phosphate (UMP) synthase contains two sequential catalytic activities for the synthesis of orotidine 5'-phosphate (OMP) from orotate (EC 2.4.2.10, orotate phosphoribosyltransferase) and the decarboxylation of OMP to form UMP (EC 4.1.1.23, OMP decarboxylase).
- GART (Trifunctional purine biosynthetic protein adenosine-3) up-regulates the quantity of N(1)-(5-phospho-beta-D-ribosyl)glycinamide(1-) (small molecule) by chemical modification.
  Evidence (PMID 34283828; Homo sapiens): In humans, GART [phosphoribosylglycinamide formyltransferase (EC 2.1.2.2) / phosphoribosylglycinamide synthetase (EC 6.3.4.13) / phosphoribosylaminoimidazole synthetase (EC 6.3.3.1)] is a trifunctional protein which catalyzes the second, third, and fifth reactions of the ten step de novo purine synthesis (DNPS) pathway. The second step of DNPS is conversion of phosphoribosylamine (5-PRA) to glycineamide ribonucleotide (GAR).
- GART up-regulates the quantity of 5-amino-1-(5-phosphonato-beta-D-ribosyl)imidazol-3-ium (small molecule) by chemical modification.
  Evidence (PMID 33179964; Homo sapiens): The second enzyme in the DNPB pathway is trifunc tional GART (TGART), whose domains and activities include: glycinamide ribonucleotide synthase (GARS) that catalyzes the ATP-dependent process that uses 5- PRA and Gly to make glycinamide ribonucleotide (GAR); glycinamide ribonucleotide transformylase (GART) that transfers the formyl group of N10-formyltetrahydrofolate to GAR, generating formylglycinamide ribonucleotide (FGAR); and aminoimidazole ribonucleotide synthase (AIRS) that converts formylglycinamidine ribonucleotide (FGAM) to aminoimidazole ribonucleotide (AIR) in an ATP-dependent manner.
- GART up-regulates the quantity of N(2)-formyl-N(1)-(5-phospho-beta-D-ribosyl)glycinamide(2-) (small molecule) by chemical modification.
  Evidence (PMID 33179964; Homo sapiens): The second enzyme in the DNPB pathway is trifunc tional GART (TGART), whose domains and activities include: glycinamide ribonucleotide synthase (GARS) that catalyzes the ATP-dependent process that uses 5- PRA and Gly to make glycinamide ribonucleotide (GAR); glycinamide ribonucleotide transformylase (GART) that transfers the formyl group of N10-formyltetrahydrofolate to GAR, generating formylglycinamide ribonucleotide (FGAR); and aminoimidazole ribonucleotide synthase (AIRS) that converts formylglycinamidine ribonucleotide (FGAM) to aminoimidazole ribonucleotide (AIR) in an ATP-dependent manner.
- GART up-regulates the quantity of (6S)-5,6,7,8-tetrahydrofolate(2-) (small molecule) by chemical modification.
  Evidence (PMID 11381136; Homo sapiens): The third step is catalyzed by the enzyme glycinamide ribonucleotide transformylase (GAR Tfase). The two folate-requiring reactions, glycinamide ribonucleotide transformylase (GAR Tfase) and aminoimidazole ribonucleotide transformylase (AICAR Tfase), have attracted particular attention because some of the most successful anticancer drugs to date have been folate antimetabolites such as methotrexate (3). These two enzymes carry out similar chemistry in catalyzing the transfer of a formyl group from 10-formyltetrahydrofolate to the amino group of the substrates GAR and AICAR to form fGAR and fAICAR.
- PAICS (Bifunctional phosphoribosylaminoimidazole carboxylase/phosphoribosylaminoimidazole succinocarboxamide synthetase) up-regulates the quantity of SAICAR(4-) (small molecule) by chemical modification.
  Evidence (PMID 33179964; Homo sapiens): The next two reactions (steps 6 and 7) involve carb oxylation of AIR to 4-carboxy-5-aminoimidazole ribonu cleotide (CAIR) and ligation of the carboxy group of CAIR with an amide group derived from Asp in an ATP dependent reaction forming 4-(N-succinylcarboxamide)- 5-aminoimidazole ribonucleotide (SAICAR). These reac tions are catalyzed by the bifunctional enzyme phosphoribosylaminoimidazole carboxylase/phosphori bosylaminoimidazole succinocarboxamide synthetase (PAICS).
- PAICS up-regulates the quantity of 5-amino-1-(5-phosphonato-D-ribosyl)imidazolium-4-carboxylate(2-) (small molecule) by chemical modification.
  Evidence (PMID 33179964; Homo sapiens): The next two reactions (steps 6 and 7) involve carb oxylation of AIR to 4-carboxy-5-aminoimidazole ribonu cleotide (CAIR) and ligation of the carboxy group of CAIR with an amide group derived from Asp in an ATP dependent reaction forming 4-(N-succinylcarboxamide)- 5-aminoimidazole ribonucleotide (SAICAR). These reac tions are catalyzed by the bifunctional enzyme phosphoribosylaminoimidazole carboxylase/phosphori bosylaminoimidazole succinocarboxamide synthetase (PAICS).
- MAPK1 (Mitogen-activated protein kinase 1) up-regulates the activity of MYC [nuclear factor] by phosphorylation at Ser62 (LLPTPPLsPSRRSGL).
  Evidence (PMID 8386367; Chlorocebus aethiops, COS cell): Transactivation of gene expression by myc is inhibited by mutation at the phosphorylation sites thr-58 and ser-62.
- MAPK1 up-regulates RPS6KB1 by phosphorylation at Ser447 (GSPRTPVsPVKFSPG).
  Evidence (PMID 19085255; Homo sapiens, breast cancer cell): Erk phosphorylates multiple cytoplasmatic and cytoskeletal proteins, including mapk-activated protein kinases and the ribosomal p70-s6 kinase.
- MAPK1 up-regulates CAD by phosphorylation at Thr456 (KVYFLPItPHYVTQV).
  Evidence (PMID 15890648; Homo sapiens): Cad is a multifunctional protein that initiates and regulates mammalian de novo pyrimidine biosynthesis. The activation of the pathway required for cell proliferation is a consequence of the phosphorylation of cad thr-456 by mitogen-activated protein (map) kinase.Activated map kinase (erk1/2), the enzyme responsible for the phosphorylation of thr-456, was also present in larger amounts in the nucleus than the cytosol
- MAPK1 up-regulates PFAS by phosphorylation at Thr619 (GQGDAPPtPLPTPVD).
  Evidence (PMID 32485148; Homo sapiens): T619 in PFAS is required to mediate ERK2-dependent purine synthesis stimulation. We demonstrate that ERK2, but not ERK1, phosphorylates the purine synthesis enzyme PFAS (phosphoribosylformylglycinamidine synthase) at T619 in cells to stimulate de novo purine synthesis. The expression of nonphosphorylatable PFAS (T619A) decreases purine synthesis, RAS-dependent cancer cell-colony formation, and tumor growth. Thus, ERK2-mediated PFAS phosphorylation facilitates the increase in nucleic acid synthesis required for anabolic cell growth and proliferation.
- ADSS2 (Adenylosuccinate synthetase isozyme 2) up-regulates the quantity of N(6)-(1,2-dicarboxylatoethyl)-AMP(4-) (small molecule) by chemical modification.
  Evidence (PMID 10496970; Homo sapiens): Adenylosuccinate synthetase catalyzes the first committed step in the de novo biosynthesis of AMP, thermodynamically coupling the hydrolysis of GTP to the formation of adenylosuccinate from l-aspartate and IMP.
- ADSS2 up-regulates the quantity of GDP (small molecule) by chemical modification.
  Evidence (PMID 10496970; Homo sapiens): Adenylosuccinate synthetase catalyzes the first committed step in the de novo biosynthesis of AMP, thermodynamically coupling the hydrolysis of GTP to the formation of adenylosuccinate from l-aspartate and IMP.
- ADSL (Adenylosuccinate lyase) up-regulates the quantity of fumarate(2-) (small molecule) by chemical modification.
  Evidence (PMID 22812634; Homo sapiens): ADSL carries out two non-sequential steps of de novo AMP synthesis, the conversion of succinylaminoimidazolecarboxamide ribonucleotide (SAICAR) and succinyladenosine monophosphate (SAMP) into aminoimidazolecarboxamide ribotide (AICAR) and adenosine monophosphate (AMP), respectively, with the concomitant release of fumarate in each case
- ADSL up-regulates the quantity of AMP (small molecule) by chemical modification.
  Evidence (PMID 22812634; Homo sapiens): ADSL carries out two non-sequential steps of de novo AMP synthesis, the conversion of succinylaminoimidazolecarboxamide ribonucleotide (SAICAR) and succinyladenosine monophosphate (SAMP) into aminoimidazolecarboxamide ribotide (AICAR) and adenosine monophosphate (AMP), respectively, with the concomitant release of fumarate in each case
- ADSL increases the expression of MYC [nuclear factor] (indirect).
  Evidence (PMID 31729379; Homo sapiens): An integrated transcriptomics and metabolomics analysis reveals that ADSL activates the oncogenic cMYC pathway by regulating cMYC protein level via a mechanism requiring ADSL proline 24 hydroxylation. ADSL regulates cMYC protein level through adenosine levels
- ADSL up-regulates the quantity of 5-amino-1-(5-phospho-D-ribosyl)imidazole-4-carboxamide(2-) (small molecule) by chemical modification.
  Evidence (PMID 22812634; Homo sapiens): ADSL carries out two non-sequential steps of de novo AMP synthesis, the conversion of succinylaminoimidazolecarboxamide ribonucleotide (SAICAR) and succinyladenosine monophosphate (SAMP) into aminoimidazolecarboxamide ribotide (AICAR) and adenosine monophosphate (AMP), respectively, with the concomitant release of fumarate in each case
- CPS1 (Carbamoyl-phosphate synthase [ammonia], mitochondrial) up-regulates the quantity of carbamoyl phosphate(2-) (small molecule) by chemical modification.
  Evidence (PMID 15096496; Homo sapiens): CPSase catalyzes the synthesis of carbamoyl phosphate from glutamine, bicarbonate, and two ATP molecules
- ATIC (Bifunctional purine biosynthesis protein ATIC) up-regulates the quantity of (6S)-5,6,7,8-tetrahydrofolate(2-) (small molecule) by chemical modification.
  Evidence (PMID 33179964; Homo sapiens): The last two steps in the pathway are catalyzed by the bifunctional AICAR transformylase/IMP cyclohydrolase (ATIC). The transformylase domain of the enzyme first catalyzes the conversion of AICAR to formylaminoimida zole-4-carboxamide ribonucleotide (FAICAR) using the N10-formyltetrahydrofolate. Then, the cyclohydrolase domain closes the purine ring to form IMP.
- ATIC up-regulates the quantity of 5-formamido-1-(5-phospho-D-ribosyl)imidazole-4-carboxamide(2-) (small molecule) by chemical modification.
  Evidence (PMID 33179964; Homo sapiens): The last two steps in the pathway are catalyzed by the bifunctional AICAR transformylase/IMP cyclohydrolase (ATIC). The transformylase domain of the enzyme first catalyzes the conversion of AICAR to formylaminoimida zole-4-carboxamide ribonucleotide (FAICAR) using the N10-formyltetrahydrofolate. Then, the cyclohydrolase domain closes the purine ring to form IMP.
- ATIC up-regulates the quantity of IMP (small molecule) by chemical modification.
  Evidence (PMID 33179964; Homo sapiens): The last two steps in the pathway are catalyzed by the bifunctional AICAR transformylase/IMP cyclohydrolase (ATIC). The transformylase domain of the enzyme first catalyzes the conversion of AICAR to formylaminoimida zole-4-carboxamide ribonucleotide (FAICAR) using the N10-formyltetrahydrofolate. Then, the cyclohydrolase domain closes the purine ring to form IMP.
- GMPS (GMP synthase [glutamine-hydrolyzing]) up-regulates the quantity of L-glutamate(1-) (small molecule) [extracellular] by chemical modification.
  Evidence (PMID 6698284; Homo sapiens): The de novo synthesis of guanosine monophosphate (GMP) involves the oxidation of inosine monophosphate (IMP) to xanthosine monophosphate (XMP) followed by amination to GMP. This latter reaction is catalyzed by GMP synthetase. (XMP: I.-glutamine amidoligase (AMP) EC 6.3.5.2).
- GMPS up-regulates the quantity of guanosine 5'-monophosphate (small molecule) by chemical modification.
  Evidence (PMID 6698284; Homo sapiens): The de novo synthesis of guanosine monophosphate (GMP) involves the oxidation of inosine monophosphate (IMP) to xanthosine monophosphate (XMP) followed by amination to GMP. This latter reaction is catalyzed by GMP synthetase. (XMP: I.-glutamine amidoligase (AMP) EC 6.3.5.2).
- ADK (Adenosine kinase) up-regulates the quantity of AMP (small molecule) by chemical modification.
  Evidence (PMID 33961946; Homo sapiens): Adenosine kinase (ADK) is the key regulator of adenosine and catalyzes the metabolism of adenosine to 5′-adenosine monophosphate. The enzyme exists in two isoforms: a long isoform (ADK-long, ADK-L) and a short isoform (ADK-short, ADK-S).
- ADK up-regulates the quantity of ADP(3-) (small molecule) by chemical modification.
  Evidence (PMID 33961946; Homo sapiens): Adenosine kinase (ADK) is the key regulator of adenosine and catalyzes the metabolism of adenosine to 5′-adenosine monophosphate. The enzyme exists in two isoforms: a long isoform (ADK-long, ADK-L) and a short isoform (ADK-short, ADK-S).
- ADSS1 (Adenylosuccinate synthetase isozyme 1) up-regulates the quantity of GDP (small molecule) by chemical modification.
  Evidence (PMID 10496970; Homo sapiens): Adenylosuccinate synthetase catalyzes the first committed step in the de novo biosynthesis of AMP, thermodynamically coupling the hydrolysis of GTP to the formation of adenylosuccinate from l-aspartate and IMP.
- ADSS1 up-regulates the quantity of N(6)-(1,2-dicarboxylatoethyl)-AMP(4-) (small molecule) by chemical modification.
  Evidence (PMID 10496970; Homo sapiens): Adenylosuccinate synthetase catalyzes the first committed step in the de novo biosynthesis of AMP, thermodynamically coupling the hydrolysis of GTP to the formation of adenylosuccinate from l-aspartate and IMP.
- ATP synthase (complex: ATP5PD, ATP5MG, MT-ATP8, ATP5MC1, ATP5F1B, ATP5PF, ATP5PB, ATP5F1A, ATP5F1D, ATP5F1C, ATP5PO, ATP5ME, ATP5IF1) up-regulates the quantity of ATP (small molecule) by chemical modification.
  Evidence (PMID 21874297; Homo sapiens): Human mitochondrial (mt) ATP synthase, or complex V consists of two functional domains: F(1), situated in the mitochondrial matrix, and F(o), located in the inner mitochondrial membrane. Complex V uses the energy created by the proton electrochemical gradient to phosphorylate ADP to ATP.
- ERK1/2 (protein family: MAPK3, MAPK1) up-regulates the activity of CAD by phosphorylation at Thr456 (KVYFLPItPHYVTQV).
  Evidence (PMID 17485345; in vitro): The multifunctional protein CAD initiates de novo pyrimidine biosynthesis in mammalian cells. CAD is activated by MAP kinase (Erk1/2) just prior to the S phase of the cell cycle, when the demand for pyrimidine nucleotides is greatest, and down-regulated as the cells emerge from S phase by protein kinase A (PKA) phosphorylation. MAP kinase phosphorylates Thr456, while PKA phosphorylates Ser1406 and Ser1859, although only Ser1406 is involved in regulation.
- ERK1/2 (protein family) stabilizes MYC [nuclear factor] by phosphorylation at Ser62 (LLPTPPLsPSRRSGL).
  Evidence (PMID 11018017; Rattus norvegicus, embryonic fibroblast): Phosphorylation of Ser 62 is required for Ras-induced stabilization of Myc, likely mediated through the action of ERK.

Genes: ADCY1, ADCY10, ADCY2, ADCY3, ADCY4, ADCY5, ADCY6, ADCY7, ADCY8, ADCY9, ADK, ADSL, ADSS1, ADSS2, ATIC, ATP5F1A, ATP5F1B, ATP5F1C, ATP5F1D, ATP5IF1, ATP5MC1, ATP5ME, ATP5MG, ATP5PB, ATP5PD, ATP5PF, ATP5PO, ATP8, CAD, CPS1, DHODH, GART, GMPS, IMPDH1, IMPDH2, MAPK1, MAPK3, MYC, NFE2L2, PAICS, PFAS, PPAT, PRKACA, PRKACB, PRKACG, RPS6KB1, UMPS